Regulator: STAT3 (signal transducer and activator of transcription 3) (part 4 of 5)
Species: Homo sapiens
Database: CollecTRI2
Regulator class: DNA-binding transcription factor
Content: signed links from curated resources and from text mining of abstracts (ExTRI2); counts in brackets are statements of an increase or a decrease

Activated targets, continued:
- SKP2: ExTRI2, NTNU Curated, Pavlidis2021 (15 up, 1 down); PMID 22252296, 23333463, 25412315, 23807222, 30670587, 28230855, 27349479, 27835873 and 1 more
- SLC13A5: ExTRI2 (4 up, 0 down); PMID 28596784, 28133767, 29023910
- SLC16A1: ExTRI2; PMID 32821126, 26563366
- SLC18A3: ExTRI2, GEREDB (2 up, 0 down); PMID 17928813
- SLC1A2 (solute carrier family 1 member 2): ExTRI2; PMID 32688030, 27287400
- SLC22A5: ExTRI2; PMID 27733576
- SLC27A2: ExTRI2; PMID 33524739
- SLC2A1: ExTRI2 (3 up, 1 down); PMID 35665592, 33931487, 24358789, 34765550, 18369093, 32174012
- SLC2A2: ExTRI2, GEREDB; PMID 15194489, 19006119
- SLC2A4: ExTRI2; PMID 28066259
- SLC2A5: ExTRI2 (2 up, 0 down); PMID 35813468
- SLC34A2: ExTRI2; PMID 18369093
- SLC38A1: ExTRI2; PMID 19741197
- SLC38A2: ExTRI2 (3 up, 0 down); PMID 31742332, 19741197, 25713425
- SLC39A2: ExTRI2 (7 up, 0 down); PMID 35296207, 31095941
- SLC39A6 (solute carrier family 39 member 6): ExTRI2; PMID 19724917, 18415938
- SLC39A9: ExTRI2; PMID 35069232
- SLC7A11: ExTRI2 (5 up, 2 down); PMID 25896132, 34902522, 8730670, 33014271, 35483272, 34613810, 30799695, 37153794 and 3 more
- SLC9A3: ExTRI2, GEREDB, NTNU Curated (5 up, 0 down); PMID 17276988, 19064501, 33536944
- SLPI: ExTRI2, TFactS, NTNU Curated (2 up, 0 down); PMID 16293640, 20039267, 30692524
- SLTM: ExTRI2 (5 up, 0 down); PMID 34348188, 36921315, 17510282, 15705894, 29928341
- SLURP1: ExTRI2; PMID 26474319
- SMAD1 (SMAD family member 1): TFactS; PMID 16293640
- SMAD3 (SMAD family member 3): ExTRI2 (8 up, 5 down); PMID 28115165, 22751114, 24573038, 33760151, 27892764, 29268242, 37641106, 36283961 and 1 more
- SMARCA4: ExTRI2; PMID 33641239
- SMARCC1: ExTRI2; PMID 33641239
- SMYD2: ExTRI2; PMID 29487338
- SMYD3 (SET and MYND domain containing 3): ExTRI2 (8 up, 0 down); PMID 31572461, 31218443
- SNAI1: ExTRI2 (39 up, 3 down); PMID 25961936, 28053127, 25638155, 23994020, 27381678, 25153349, 22496368, 22140473 and 30 more
- SNAI2: ExTRI2 (16 up, 1 down); PMID 26175943, 31527668, 32729021, 30551687, 33513399, 35716914, 30922391, 31938117 and 8 more
- SNCA: ExTRI2; PMID 37517547
- SNHG16: ExTRI2; PMID 32612026, 30854107
- SNHG17 (small nucleolar RNA host gene 17): ExTRI2 (5 up, 0 down); PMID 31599425, 32911343
- SNHG3: ExTRI2 (3 up, 0 down); PMID 37348024, 32930970, 35103955
- SNX10: ExTRI2; PMID 31208298
- SOAT2: ExTRI2 (2 up, 0 down); PMID 29593722
- SOCS1: ExTRI2, TRRUST, NTNU Curated, DoRothEA_A (22 up, 5 down); PMID 14630083, 20003295, 20357037, 10809230, 22522613, 37446365, 31214204, 9266833 and 17 more
- SOCS2: ExTRI2, NTNU Curated (4 up, 0 down); PMID 22291912, 11115404, 37594110, 22090359
- SOCS3: ExTRI2, TRRUST, TFactS, GOA, SIGNOR, GEREDB, NTNU Curated, Pavlidis2021, DoRothEA_A (181 up, 66 down); PMID 11788008, 15184887, 19332118, 20357037, 22179221, 23335796, 16293640, 11159537 and 223 more
- SOCS5: ExTRI2 (2 up, 1 down); PMID 27317770, 24619648, 32626524
- SOCS7: ExTRI2; PMID 20357037, 23392170
- SOD2: ExTRI2, NTNU Curated (32 up, 0 down); PMID 19474327, 21940958, 15582129, 34318437, 20157789, 11524388, 24727615, 25822711 and 13 more
- SOX2: ExTRI2, GEREDB (28 up, 1 down); PMID 18447642, 20132009, 25151964, 29950413, 33542738, 29905375, 27373978, 28729467 and 26 more
- SOX4: ExTRI2 (5 up, 0 down); PMID 35513871, 27553854, 28810927, 35860965
- SOX5 (SRY-box transcription factor 5): ExTRI2 (2 up, 0 down); PMID 25073789
- SOX6: ExTRI2, NTNU Curated (5 up, 0 down); PMID 21094641, 24066135
- SOX9: ExTRI2 (6 up, 3 down); PMID 28166224, 32938906, 29085226, 32724162, 30146478, 35328817, 25648832, 36922677 and 2 more
- SP1: GEREDB, NTNU Curated (3 up, 0 down); PMID 18769160
- SP7: ExTRI2 (4 up, 0 down); PMID 23830919, 32216811, 30831034
- SPHK1: ExTRI2; PMID 25132744
- SPHK2: ExTRI2; PMID 25132744
- SPI1 (Spi-1 proto-oncogene): ExTRI2, GEREDB (8 up, 2 down); PMID 11889125, 19581930, 24703937, 24810486, 23727242, 20016000, 37526438, 27086927 and 1 more
- SPINK1: ExTRI2; PMID 26663388
- SPINK5: ExTRI2 (2 up, 0 down); PMID 34378233
- SPP1: ExTRI2 (15 up, 0 down); PMID 29868029, 34737419, 34035222, 29967195, 32216811, 33544472, 36328755, 32865099 and 11 more
- SPRR2A: ExTRI2; PMID 24123265
- SPSB1: ExTRI2; PMID 37209006
- SPX: ExTRI2; PMID 35204737
- SRA1: ExTRI2; PMID 26328522
- SRC: ExTRI2 (4 up, 1 down); PMID 12628925, 29393444, 35296801, 26936454, 37809399
- SREBF2: ExTRI2; PMID 35145111
- SSR4: ExTRI2; PMID 23665018
- ST6GALNAC2: ExTRI2; PMID 20199106
- STAG1: ExTRI2; PMID 30404566
- STAR: ExTRI2; PMID 20450917, 12604627
- STAT3: TFactS, NTNU Curated (4 up, 0 down); PMID 16293640, 17510282, 9497331, 15705894
- STAT5B: ExTRI2; PMID 29378236
- STC1: ExTRI2 (2 up, 0 down); PMID 35042959
- STEAP4: ExTRI2, NTNU Curated (2 up, 0 down); PMID 20304921, 26793108, 25817898
- STK11 (serine/threonine kinase 11): ExTRI2, TRRUST (2 up, 0 down); PMID 24913037, 37573301
- STK35: ExTRI2, Pavlidis2021 (6 up, 0 down); PMID 29414823, 34358525
- STMN3: ExTRI2 (2 up, 1 down); PMID 27882167, 19824884
- STS: TRRUST; PMID 21331591
- STX12: ExTRI2; PMID 32942643
- SULT2A1: ExTRI2 (3 up, 0 down); PMID 28174694
- SUSD2: ExTRI2; PMID 29636641
- SUZ12: ExTRI2; PMID 27622053
- SYK: ExTRI2; PMID 25783157, 20654581
- SYNPO: ExTRI2 (2 up, 0 down); PMID 25425624, 27461544
- SYP (synaptophysin): ExTRI2; PMID 27381726, 24913968
- TBX21: ExTRI2 (4 up, 3 down); PMID 26170288, 32634740, 30030006, 24631156, 15860546, 17277312, 29864078, 22241086
- TBX5 (T-box transcription factor 5): ExTRI2; PMID 20522556
- TCF21: ExTRI2; PMID 36997664
- TCF4: ExTRI2 (3 up, 1 down); PMID 23033267, 27871173, 32169845, 26770182
- TCF7: ExTRI2; PMID 28930662
- TDO2: ExTRI2; PMID 29333928
- TENM1: ExTRI2 (2 up, 0 down); PMID 34376733, 35625843
- TERT: ExTRI2, TRRUST, NTNU Curated (7 up, 0 down); PMID 20171193, 23158658, 16061629, 20723213, 22709411, 17525530, 17615260, 19649288 and 3 more
- TESC: ExTRI2; PMID 32365487
- TET1: ExTRI2; PMID 22210859
- TF: GEREDB; PMID 11259367
- TFAP2C: ExTRI2; PMID 25238758
- TFCP2L1 (transcription factor CP2 like 1): ExTRI2; PMID 36504370, 23942238
- TFF3: ExTRI2, GEREDB (11 up, 1 down); PMID 15579435, 20229017, 25432365, 26782605, 27453253
- TFPI2: ExTRI2; PMID 20607568
- TFRC: ExTRI2; PMID 34034544
- TGFB1: ExTRI2, TRRUST, IntAct, SIGNOR, CytReg, GEREDB, NTNU Curated (71 up, 12 down); PMID 16474852, 19797626, 22378047, 24315995, 25740948, 23437118, 16606674, 20939432 and 49 more
- TGFB2 (transforming growth factor beta 2): ExTRI2 (2 up, 1 down); PMID 31608440, 29617629
- TGFB3 (transforming growth factor beta 3): ExTRI2 (4 up, 1 down); PMID 34931296, 29692363, 35559929, 30046048, 36771423, 31171577
- TGM2: ExTRI2; PMID 35729402
- THBS1: ExTRI2 (3 up, 1 down); PMID 25014177, 34991668, 31934850, 28115285, 31585732
- THPO: ExTRI2 (6 up, 0 down); PMID 33754019, 25485912, 33501731, 26154508, 33369745
- TIAM1: ExTRI2 (3 up, 0 down); PMID 28609201, 32671511
- TIAM2: ExTRI2; PMID 36419799
- TIMP1: ExTRI2, TRRUST, TFactS, GEREDB, NTNU Curated, DoRothEA_A (47 up, 4 down); PMID 15161657, 11918744, 15920698, 16931573, 8559663, 24036113, 16141211, 18006469 and 22 more
- TINCR: ExTRI2; PMID 33446634
- TJP1: ExTRI2 (7 up, 3 down); PMID 30134660, 31845097, 36897043, 25970544, 27580405, 28508744, 31494661
- TLR2: ExTRI2 (6 up, 0 down); PMID 23079657, 29018490, 23232980, 24833854
- TLR3: ExTRI2 (2 up, 0 down); PMID 24708416
- TLR4: ExTRI2, GEREDB (5 up, 1 down); PMID 20976181, 34457118, 22156348, 28706484, 36523309, 36710483
- TMEFF2: ExTRI2, Pavlidis2021 (0 up, 4 down); PMID 24996057
- TMEM232: ExTRI2; PMID 36928730
- TMPRSS11E: ExTRI2; PMID 35951670
- TMPRSS2: ExTRI2 (2 up, 0 down); PMID 32411754
- TMTC3: ExTRI2; PMID 37752569
- TMUB1: ExTRI2; PMID 30610893
- TNF: ExTRI2, GOA, CytReg, GEREDB, NTNU Curated (45 up, 34 down); PMID 31886314, 20493732, 17194701, 17383969, 20706987, 16889627, 11028563, 14688368 and 69 more
- TNFAIP3: ExTRI2 (2 up, 0 down); PMID 35841281
- TNFRSF1A: ExTRI2 (2 up, 1 down); PMID 29621649, 33641239, 37041130, 24548419
- TNFRSF1B: ExTRI2, NTNU Curated (8 up, 0 down); PMID 21994466
- TNFRSF4: ExTRI2; PMID 21730069, 22496812
- TNFRSF8: ExTRI2 (2 up, 1 down); PMID 33184494, 28134252, 35882439
- TNFSF11: ExTRI2, CytReg, GEREDB, NTNU Curated (46 up, 9 down); PMID 19880655, 17053039, 19900478, 10996844, 3332486, 29438885, 31191537, 10383440 and 27 more
- TNFSF4: ExTRI2; PMID 34305908
- TNK2: ExTRI2; PMID 30454892
- TNS4: ExTRI2 (6 up, 2 down); PMID 33435349, 26852686, 25439778, 25436678, 20215508
- TOX: ExTRI2; PMID 37011499
- TOX2: ExTRI2; PMID 37011499
- TP63: ExTRI2, TRRUST, NTNU Curated (3 up, 1 down); PMID 18198175, 26566817, 37846594, 36017196
- TPT1: ExTRI2; PMID 21080727, 35534983
- TPX2: ExTRI2, Pavlidis2021 (5 up, 0 down); PMID 25401333
- TRABD: ExTRI2 (2 up, 0 down); PMID 33618253
- TRAF6: ExTRI2; PMID 33623402, 27447722
- TRH: ExTRI2, TRRUST, TFactS, NTNU Curated, DoRothEA_A (2 up, 0 down); PMID 11134186, 20100814, 14764630, 14764629
- TRIM14: ExTRI2; PMID 33982666
- TRIM25: ExTRI2; PMID 28194021
- TRIM28 (tripartite motif containing 28): ExTRI2; PMID 26339061
- TRIM31: ExTRI2; PMID 37734436
- TRIM54: ExTRI2; PMID 36127129
- TRIM59: ExTRI2; PMID 35753134
- TRIM63: ExTRI2 (6 up, 0 down); PMID 31049028, 36127129, 36231065, 25787076, 33490193, 35319902
- TRIM8: ExTRI2; PMID 28100038
- TRIP6: ExTRI2; PMID 19259951
- TRPC6: ExTRI2, GEREDB (2 up, 0 down); PMID 12529250
- TRPV1: ExTRI2; PMID 34465184, 28656207
- TSC22D2: ExTRI2; PMID 37554446
- TSLP: ExTRI2 (5 up, 2 down); PMID 36179418, 31924651, 38053996, 32966836, 32783069
- TSPO: ExTRI2, GEREDB (5 up, 0 down); PMID 20600583, 37663488, 20469933, 30412797, 37408083
- TTC13: ExTRI2; PMID 37927783
- TUBB3: ExTRI2; PMID 24913968
- TULP3: ExTRI2; PMID 31868202
- TWIST1: ExTRI2, TRRUST, NTNU Curated, DoRothEA_A (67 up, 0 down); PMID 17909010, 23623921, 23492367, 24491388, 23161342, 30404076, 18353781, 28466252 and 52 more
- TWIST2: ExTRI2, TRRUST (2 up, 0 down); PMID 17909010, 26515594, 27654855
- TXN: ExTRI2; PMID 26981780
- TXNDC17: ExTRI2 (2 up, 0 down); PMID 26976343, 31901301
- TYR: ExTRI2; PMID 30648541, 20814592
- TYRO3: ExTRI2; PMID 31831556
- UBD: ExTRI2; PMID 32630199
- UBE2G1: ExTRI2, NTNU Curated (3 up, 0 down); PMID 20965886
- UBE2I: ExTRI2; PMID 20965886
- UBR1: ExTRI2; PMID 18614536
- UBR2: ExTRI2; PMID 25539728
- UGCG: ExTRI2 (3 up, 0 down); PMID 26260288, 20199106, 28739255
- UGGT2: ExTRI2; PMID 20199106
- UHMK1: ExTRI2; PMID 35501324
- ULBP2: ExTRI2 (3 up, 1 down); PMID 26692928, 33119798
- USP17L9P: ExTRI2; PMID 35064336
- USP18: ExTRI2; PMID 35063764
- USP21: ExTRI2; PMID 35817479, 27886188
- USP22: ExTRI2; PMID 29174979
- USP50: ExTRI2; PMID 34976224
- USP6: ExTRI2; PMID 27440725
- VASN: ExTRI2; PMID 29198941
- VCAM1: ExTRI2 (16 up, 2 down); PMID 30107531, 28459461, 33274004, 25784693, 27681094, 35977090, 23085565, 34076833 and 7 more
- VCP: ExTRI2; PMID 29693262
- VEGFA: ExTRI2, HTRI, TRRUST, TFactS, SIGNOR, GEREDB, NTNU Curated, DoRothEA_A (404 up, 20 down); PMID 20236940, 23104276, 11960372, 15735682, 17169602, 17533737, 19284568, 19880237 and 391 more
- VEGFC: ExTRI2 (9 up, 4 down); PMID 30299211, 27383632, 30790501, 27082851, 30553869, 19664131, 25648699, 28497372
- VEGFD: ExTRI2 (4 up, 0 down); PMID 36690880, 25628786
- VIM: ExTRI2, TFactS, GEREDB, NTNU Curated (34 up, 0 down); PMID 19088723, 14712222, 28499590, 32536866, 25653024, 28413603, 22205702, 35079373 and 29 more
- VIP: ExTRI2, TFactS, DoRothEA_A (3 up, 0 down); PMID 7713908, 9642274, 11259431, 7595475, 18055217
- VPS35 (VPS35 retromer complex component): ExTRI2; PMID 37950040
- VSTM2A: ExTRI2; PMID 33196296
- VTCN1: ExTRI2 (11 up, 0 down); PMID 27001312, 36044789, 37019184, 33763491, 35505420, 37963469, 35410218, 28454382
- WASF3: ExTRI2, NTNU Curated (9 up, 0 down); PMID 23677069, 24778926, 34465361
- WDR1: ExTRI2 (3 up, 0 down); PMID 32868491, 27521604
- WNT16: ExTRI2; PMID 34566421
- WNT3A: ExTRI2; PMID 18724388
- WNT5A: ExTRI2, GEREDB (18 up, 0 down); PMID 17203201, 28536612, 26462870, 31645416, 17525119, 15327998, 19424602, 29755657 and 3 more
- WSPAR: ExTRI2 (4 up, 0 down); PMID 26452542
- WT1: ExTRI2 (2 up, 0 down); PMID 9531608, 26462627
- WTAP: ExTRI2; PMID 37231451
- XAF1 (XIAP associated factor 1): ExTRI2, GEREDB; PMID 18192275
- XBP1: ExTRI2, TFactS; PMID 16293640, 22976953
- XDH: ExTRI2 (3 up, 0 down); PMID 17370312
- XIAP: ExTRI2 (8 up, 0 down); PMID 26843613, 21159613, 30323630, 19595669, 28222632, 32581212, 21835849, 28187727 and 4 more
- XPO1: ExTRI2; PMID 37497004
- XRCC1 (X-ray repair cross complementing 1): ExTRI2 (10 up, 0 down); PMID 34067421, 35457130, 9209017
- YAP1: ExTRI2 (8 up, 1 down); PMID 33993470, 29085226, 35885009, 34874746, 32589311, 30770344, 27215660
- YTHDF1: ExTRI2; PMID 36841889
- YWHAE: ExTRI2; PMID 25633229
- ZBED3: ExTRI2; PMID 34241580
- ZC3H12A: ExTRI2 (2 up, 0 down); PMID 27180111, 31611552
- ZDHHC4: ExTRI2; PMID 35606353
- ZEB1: ExTRI2 (10 up, 0 down); PMID 22205702, 28053127, 24508063, 26824417, 35372504, 31711924, 28508744, 25854938 and 4 more
- ZEB2: ExTRI2 (3 up, 0 down); PMID 34408135, 30610554
- ZFP36: ExTRI2, TRRUST, GEREDB, NTNU Curated, DoRothEA_A (11 up, 2 down); PMID 21606497, 19542371, 22865915, 23564081, 34252535, 21339300
- ZFP57: ExTRI2 (2 up, 0 down); PMID 15845352
- ZIC5: ExTRI2; PMID 27671679

Repressed targets (410):
- PTEN: ExTRI2, TRRUST, NTNU Curated (5 up, 15 down); PMID 22055460, 25514838, 32572896, 28499822, 25365510, 25571964, 30950039, 19339266 and 13 more
- MAP1LC3A: ExTRI2 (1 up, 3 down); PMID 25555814, 24796733, 21597002, 32973302, 34755577
- FAS: ExTRI2, TRRUST, GEREDB, DoRothEA_A (1 up, 16 down); PMID 15223310, 16651438, 22313388, 26474284, 11733515, 28348106, 22893789, 28579554 and 9 more
- DCTN6: ExTRI2 (6 up, 13 down); PMID 18310224, 30154893, 23333463, 10391682, 22606352, 9822610, 30726872, 19997957 and 17 more
- BMAL1: ExTRI2; PMID 31982773
- NPY2R: ExTRI2; PMID 28864114
- TNFRSF10B: ExTRI2, TRRUST (0 up, 3 down); PMID 19351839
- CYP26A1: ExTRI2; PMID 37997519
- RPE65: ExTRI2 (0 up, 2 down); PMID 22645143
- CDK1: ExTRI2 (3 up, 1 down); PMID 30726872, 31406162, 33122847, 29029413, 32422890
- PDLIM4: ExTRI2; PMID 29137356
- STAT2: ExTRI2; PMID 29295936
- IFNA1: ExTRI2 (0 up, 2 down); PMID 30735121, 36102649, 21810606
- YWHAZ: ExTRI2; PMID 33718136
- CLEC7A: ExTRI2 (0 up, 3 down); PMID 33982290, 28674449
- CD83: ExTRI2; PMID 33046620
- TGFA: ExTRI2; PMID 32242147
- UBE2N: ExTRI2 (0 up, 5 down); PMID 25503582, 29463696
- SEMA3A: ExTRI2; PMID 21115466
- MIR199A2: ExTRI2 (0 up, 3 down); PMID 20965886
- TNFSF10: ExTRI2 (0 up, 3 down); PMID 34643696, 23630344, 27270316, 25139620
- TRPM7: ExTRI2 (1 up, 2 down); PMID 27010689, 33891828
- SATB2: ExTRI2; PMID 37118800
- SLC10A1: ExTRI2; PMID 32234672
- NCR1: ExTRI2; PMID 31132315, 31212870, 35465350
- CCL19: ExTRI2; PMID 24027425
- AMER1: ExTRI2 (0 up, 2 down); PMID 23333300
- IL12A: ExTRI2, CytReg, GEREDB, NTNU Curated (2 up, 5 down); PMID 19185846, 25931145, 28940472
- GPC3: ExTRI2; PMID 21187490
- LRIG1: ExTRI2; PMID 33893245
- PARP1 (poly(ADP-ribose) polymerase 1): ExTRI2 (0 up, 2 down); PMID 37190289, 24889936, 25845340, 21444672
- CCL28: ExTRI2; PMID 24027425
- MIR1254-1: ExTRI2; PMID 35615012
- FGR: ExTRI2; PMID 25783157
- PAX5: ExTRI2; PMID 34066151
- PTPN11: ExTRI2 (0 up, 5 down); PMID 28898718, 35053027, 37298405, 31337650, 29196128, 28750679, 20846526
- MICB: ExTRI2, Pavlidis2021; PMID 21257710, 28578917
- HBG1: ExTRI2, NTNU Curated (0 up, 8 down); PMID 11856732, 19447160, 9657745, 37423548, 26940952
- CADM1: ExTRI2; PMID 31171015, 35365213
- NR3C1: ExTRI2; PMID 15985451
- MYB: ExTRI2, NTNU Curated (0 up, 3 down); PMID 9325164
- BRD4: ExTRI2 (2 up, 1 down); PMID 37634812, 36793283, 31621555
- NR3C2: ExTRI2; PMID 37018396
- RPN2: ExTRI2; PMID 34184962
- VHL: ExTRI2 (0 up, 2 down); PMID 29137356, 36813772
- UCP2: ExTRI2, TRRUST (1 up, 1 down); PMID 21344490, 24307565, 36933445
- IVL (involucrin): ExTRI2; PMID 21447682
- PDCD4 (programmed cell death 4): ExTRI2 (2 up, 9 down); PMID 25514838, 31859425, 25571964, 37549728, 26212010, 24098127, 35031324, 27647131 and 4 more
- ARRB1 (arrestin beta 1): ExTRI2; PMID 24939178
- SLC5A5: ExTRI2 (1 up, 2 down); PMID 37260320, 33968182, 36585857
- MCU: ExTRI2; PMID 31463567
- TIMP2: ExTRI2; PMID 29423083
- GPX1: ExTRI2 (0 up, 2 down); PMID 26850477
- MIR373: ExTRI2; PMID 27512943
- NLK: ExTRI2, TRRUST (1 up, 1 down); PMID 15764709
- FGF1: ExTRI2, TRRUST (1 up, 2 down); PMID 14673954, 23205673, 35686055
- SHBG (sex hormone binding globulin): ExTRI2; PMID 35762039
- ITGA6: ExTRI2 (1 up, 1 down); PMID 30156908, 33556719
- CCL27: ExTRI2; PMID 24710735
- TNFRSF10A: ExTRI2; PMID 28126677
- SFN: ExTRI2; PMID 30478982
- EIF2A: ExTRI2; PMID 29036202
- TYK2: ExTRI2, TRRUST (1 up, 2 down); PMID 18550668, 23372833
- SDC4 (syndecan 4): ExTRI2 (2 up, 1 down); PMID 32315719
- FUT3: ExTRI2; PMID 21365246
- MIR10A: ExTRI2; PMID 31353963
- AURKA: ExTRI2 (1 up, 1 down); PMID 22790872, 31416846, 32922661
- P2RX7: ExTRI2 (1 up, 1 down); PMID 34464722
- CTSC: ExTRI2; PMID 30596522
- NPHS2: ExTRI2 (1 up, 1 down); PMID 28879567
- ACTN4: ExTRI2; PMID 26683444
- MIR98: ExTRI2 (0 up, 2 down); PMID 25277211, 26587789
- FYN: ExTRI2; PMID 25783157
- EBI3 (Epstein-Barr virus induced 3): ExTRI2; PMID 30660991
- STAT5A: ExTRI2 (1 up, 2 down); PMID 27694626, 19393833, 33968586, 30638860, 26976954
- SIRT1: ExTRI2 (0 up, 4 down); PMID 32126145, 27977755, 37722617
- CALD1: ExTRI2; PMID 20733006
- KL: ExTRI2; PMID 35299661, 36166115
- SOX11: ExTRI2; PMID 30530749, 32120334
- MIR337: ExTRI2 (2 up, 1 down); PMID 31220137
- USP7: TRRUST, NTNU Curated, DoRothEA_A (0 up, 4 down); PMID 22750444
- CASP3: ExTRI2, SIGNOR (15 up, 22 down); PMID 25787076, 26873192, 33123268, 24028796, 9223629, 35742904, 24733040, 30344711 and 31 more
- THY1: ExTRI2; PMID 22322297
- MFN2: ExTRI2 (1 up, 5 down); PMID 34483973, 35842187, 33877455
- FUT2: ExTRI2; PMID 21365246
- AMH (anti-Mullerian hormone): ExTRI2 (0 up, 2 down); PMID 23503941
- MIR204: ExTRI2 (1 up, 5 down); PMID 27734898, 24613926, 28388577, 28445987, 23975026, 21321078, 21890685
- EIF2B5: ExTRI2; PMID 35710311
- SOCS4: ExTRI2; PMID 23034403
- NDN: ExTRI2, NTNU Curated (0 up, 6 down); PMID 22046235
- ACSL4: ExTRI2 (1 up, 1 down); PMID 35649368, 28972104, 35237519
- IL4: ExTRI2, CytReg (3 up, 6 down); PMID 21398617, 26188063, 35932642, 26278622, 22178606, 38053996
- CD40LG: ExTRI2; PMID 18424741
- DLK1: ExTRI2; PMID 25648832, 29510661
- CCR7: ExTRI2; PMID 31788846, 19616846, 37379367
- TPM4: ExTRI2; PMID 26683444
- RPS4Y1: ExTRI2; PMID 29378854
- BAK1: ExTRI2 (0 up, 2 down); PMID 26705936, 23313376
- HEPACAM: ExTRI2 (0 up, 2 down); PMID 28093267
- LTBP1: TRRUST, DoRothEA_A (0 up, 2 down); PMID 22814105
- RBM47: ExTRI2; PMID 28680090
- MTOR: ExTRI2 (2 up, 4 down); PMID 36380685, 26775702, 32909215, 37573301, 25063062, 34007320, 23531613, 37511362
- FUT5: ExTRI2; PMID 21365246
- PTH: ExTRI2 (1 up, 2 down); PMID 33475190, 27611607, 34515136
- MYF5: ExTRI2 (1 up, 1 down); PMID 23451164, 31914659
- ACACA (acetyl-CoA carboxylase alpha): ExTRI2, GEREDB (1 up, 1 down); PMID 19258740, 18395093
- AQP3: ExTRI2 (1 up, 1 down); PMID 37047782, 30090948
- GREB1: ExTRI2, TRRUST, NTNU Curated (2 up, 3 down); PMID 23056300, 25025230
- CEMIP: ExTRI2; PMID 33669634
- NEUROG1: ExTRI2; PMID 23971732
- CSF3: ExTRI2, NTNU Curated; PMID 15664994, 24329418, 29078378, 23688618
- APOC3: ExTRI2 (2 up, 1 down); PMID 29555504
- IFI27: ExTRI2; PMID 21871555
- MIR200A: ExTRI2; PMID 34408135
- MAPK14: ExTRI2 (0 up, 3 down); PMID 29982291, 17595217, 17675575
- MIR26A1: ExTRI2; PMID 23338972
- MFGE8: ExTRI2; PMID 24645646
- DUSP6: ExTRI2 (0 up, 2 down); PMID 35863745
- IGHA1: ExTRI2 (2 up, 1 down); PMID 29270528
- ADAM9: ExTRI2; PMID 30038506
- SMAD7 (SMAD family member 7): ExTRI2 (3 up, 2 down); PMID 18431518, 16041381, 22751114, 25462562
- GHRL (ghrelin and obestatin prepropeptide): ExTRI2 (0 up, 4 down); PMID 32528831
- RCAN1: ExTRI2 (1 up, 1 down); PMID 35067783
- RELN: ExTRI2; PMID 30668980
- TEK: ExTRI2; PMID 23911667
- ADAMTS9: ExTRI2; PMID 25794850
- ADAM17: ExTRI2; PMID 34726248
- DIRAS3: ExTRI2, TRRUST, NTNU Curated (1 up, 1 down); PMID 23604529
- GANAB: ExTRI2; PMID 37781028
- CDH1 (cadherin 1): ExTRI2, TRRUST (8 up, 38 down); PMID 18320073, 22205702, 25653024, 24386409, 25405202, 24508063, 28413603, 27220595 and 33 more
- FOXE1: ExTRI2; PMID 36585857
- LINC00671 (long independently transcribed non-coding RNA 671): ExTRI2; PMID 34404767
- SIRT4: ExTRI2 (1 up, 1 down); PMID 35154350, 31744516
- ATR: ExTRI2 (2 up, 2 down); PMID 26261078, 31020420, 32414408
- OAS1: ExTRI2, TRRUST (0 up, 2 down); PMID 18550668
- MIR183: ExTRI2 (1 up, 1 down); PMID 34118143, 27249600
- FOXP3: ExTRI2, IntAct, GEREDB (14 up, 21 down); PMID 25993445, 19448538, 17581589, 18025205, 29223407, 28493494, 16645171, 32720470 and 28 more
- TNFRSF11B: ExTRI2 (2 up, 1 down); PMID 36359766, 34416336, 33810944
- OCLN (occludin): ExTRI2 (1 up, 3 down); PMID 30134660, 27580405, 25970544, 31494661, 37784173, 33563844
- MICA (MHC class I polypeptide-related sequence A): ExTRI2, TRRUST, NTNU Curated, Pavlidis2021 (2 up, 14 down); PMID 21257710, 23686482, 25962106, 31904481, 33283701
- GZMA: ExTRI2 (1 up, 1 down); PMID 10464327, 35465350
- NOTCH2: ExTRI2 (1 up, 1 down); PMID 20303333, 37567042
- RASGEF1B: ExTRI2; PMID 19616846
- XRCC6: ExTRI2 (1 up, 1 down); PMID 24812279
- MLXIPL: ExTRI2 (0 up, 2 down); PMID 22564979
- PTPRD: ExTRI2; PMID 32602014
- NOX3: ExTRI2; PMID 26905942
- NFE2L2: ExTRI2 (1 up, 1 down); PMID 26232730, 37759514, 37494874
- ARID1B: ExTRI2 (0 up, 2 down); PMID 26904939
- TH: ExTRI2 (1 up, 2 down); PMID 30500562, 22109853
- GNRH1: ExTRI2 (1 up, 1 down); PMID 30630179, 19179437
- SMG1: ExTRI2 (1 up, 1 down); PMID 36443756
- FASLG (Fas ligand): ExTRI2, NTNU Curated (1 up, 2 down); PMID 21730069, 34957697, 34764752
- GSK3B: ExTRI2, GEREDB (2 up, 7 down); PMID 18268048, 21661417, 28600192, 32119183, 19710241
- PROCR: ExTRI2; PMID 27670590
- RHO: ExTRI2, GEREDB (1 up, 10 down); PMID 15207851, 31884637, 22645143, 17198696, 18614536, 21894150
- EIF2AK2: ExTRI2 (1 up, 3 down); PMID 27988795, 23084476, 29036202, 23221979
- VASH1: ExTRI2; PMID 37426316
- TIMP3: ExTRI2, NTNU Curated (1 up, 6 down); PMID 23078099, 38037211, 25514838, 29731768, 29262585, 28533328, 33460754
- MAOA: ExTRI2; PMID 32273550, 30021838, 23124025
